palmitoyl-protein thioesterase
KEGG ortholog K01074
Symbol: PPT
EC: 3.1.2.22

## Reactions catalysed
Palmitoyl-CoA + H2O <=> CoA + Hexadecanoic acid (R01274)

## Pathways
Fatty acid elongation (map00062)
Metabolic pathways (map01100)
Fatty acid metabolism (map01212)
Lysosome (map04142)

## Diseases
Neuronal ceroid lipofuscinosis (H00149)
Santavuori-Haltia disease (H02277)

## Functional classification
KEGG Orthology (KO) > Brite Hierarchies > Protein families: metabolism > Lipid biosynthesis proteins
Enzymes > 3. Hydrolases > 3.1  Acting on ester bonds > 3.1.2  Thioester hydrolases > 3.1.2.22  palmitoyl[protein] hydrolase
Lipid biosynthesis proteins > Fatty acid synthase > Component type

## Genes in model organisms
Homo sapiens (human): PPT1, PPT2
Mus musculus (house mouse): Ppt1, Ppt2
Drosophila melanogaster (fruit fly): Ppt1, Ppt2
Caenorhabditis elegans (nematode): ppt-1
Arabidopsis thaliana (thale cress): AT3G60340, AT4G17470, AT4G17480, AT4G17483, AT5G47330, AT5G47340, AT5G47350
Rattus norvegicus (rat): Ppt1, Ppt2
Danio rerio (zebrafish): ppt2b, ppt2a.2, ppt2a.1, ppt2a.4, ppt1, ppt2a.3
Schizosaccharomyces pombe (fission yeast): pdf1
Oryza sativa japonica (Japanese rice): 4331284, 4349396

## Cross-references
GO: 0008474

## References
Schriner JE et al. cDNA and genomic cloning of human palmitoyl-protein thioesterase (PPT), the enzyme defective in infantile neuronal ceroid lipofuscinosis. Genomics 34:317-22 (1996) PMID:8786130
